Relations of Homo sapiens CMP-N-acetyl-beta-neuraminate(2-) in HumanCyc, through Pathway Commons
These relations were computed from reaction records, so a cited paper may support only one of the underlying steps.

CMP-N-acetyl-beta-neuraminate(2-) is used to produce Ganglioside GD2 (d18:1/24:0); N-acetyl-alpha-neuraminyl-(2->8)-N-acetyl-alpha-neuraminyl-(2->3)-beta-D-galactosyl group; alpha-N-acetylneuraminyl-2,3-beta-D-galactosyl-1,3-N-acetyl-D-galactosaminyl group; beta-N-acetylneuraminyl-2,3-beta-D-galactosyl-1,3-(beta-N-acetylneuraminyl-2,6)-N-acetyl-D-galactosaminyl group.
CMP-N-acetyl-beta-neuraminate(2-) reacts with alpha-N-acetylneuraminyl-2,3-beta-D-galactosyl group; alpha-N-acetylneuraminyl-2,3-beta-D-galactosyl-1,3-N-acetyl-D-galactosaminyl group; beta-D-GalNAc-(1->4)-[alpha-Neu5Ac-(2->3)]-beta-D-Gal-(1->4)-beta-D-Glc-(1<->1')-Cer.